Steryl ester (cpd11979) in ModelSEED biochemistry

formula C18H27O2R, charge 0, mass 276.0; SMILES *C(=O)OC1CCC2C(CCC3C4CCCC4CCC23)C1

Synonyms: Sterol ester

KEGG C01958

Formed in:
- Sterol + Lecithin <=> 2-Lysolecithin + Steryl ester (rxn06098, EC 2.3.1.43)
- Sterol + 1,2-Diacyl-sn-glycerol <=> Glyceride + Steryl ester (rxn06222, EC 2.3.1.73)
- 3beta-Hydroxysterol + Lecithin <=> 2-Lysolecithin + Steryl ester (rxn15302, EC 2.3.1.43)
- 3beta-Hydroxysterol + 1,2-Diacyl-sn-glycerol <=> Glyceride + Steryl ester (rxn15353, EC 2.3.1.73)
- Sterol + 1,2-Diacyl-sn-glycerol <=> Glyceride + Steryl ester (rxn39357)
Consumed in:
- H2O + Steryl ester <=> Carboxylic acid + Sterol (rxn06099, EC 3.1.1.13)
- H2O + Steryl ester <=> 3beta-Hydroxysterol + Fatty acid (rxn15303, EC 3.1.1.13)
- H2O + Steryl ester <=> Sterol + Fatty acid (rxn39325)